A drug

Properties
- Type: Enzyme replacement therapy product
- Component: Apadamtase alfa, Cinaxadamtase alfa

Efficacy
- Antithrombotic

Diseases
- Congenital thrombotic thrombocytopenic purpura

Targets
- ADAMTS13

Pathways of the targets
- Platelet activation (hsa04611)

Networks
- Coagulation cascade (nt06514)

Name of this drug: Apadamtase alfa and cinaxadamtase alfa
KEGG drug D12835
Also called: Recombinant ADAMTS13; Apadamtase alfa (genetical recombination) and cinaxadamtase alfa (genetical recombination); ADAMTS13, recombinant-krhn; Adzynma (TN)

Classification
- Anatomical Therapeutic Chemical (ATC) classification > B BLOOD AND BLOOD FORMING ORGANS > B01 ANTITHROMBOTIC AGENTS > B01A ANTITHROMBOTIC AGENTS > B01AD Enzymes > B01AD13 Apadamtase alfa and cinaxadamtase alfa
- Therapeutic category of drugs in Japan > 3  Agents affecting metabolism > 33  Blood and body fluid agents > 339  Miscellaneous > 3399  Others
- Target-based classification of drugs > Peptidases and inhibitors > Metallo peptidases > Family M12 > ADAMTS13
- New drug approvals in Europe [br08329.html] > European public assessment reports (EPAR) authorised medicine
- New drug approvals in Japan [br08318.html] > Drugs with new active ingredients
- Pharmacogenomic biomarkers [br08341.html] > Germline mutations in genetic disorder treatments

Comment
- Purified bivariant human recombinant ADAMTS13 (rADAMTS13). (a mixture of native rADAMTS13 Q23 and Variant rADAMTS13 R23)
- Therapeutic category: 3399
- ATC code: B01AD13
- Product: D12835<JP/US>

Cross-references
- PubChem: 497621248
